Pathway: L-proline biosynthesis
Organism: Clostridium acetobutylicum (strain ATCC 824 / DSM 792 / JCM 1419 / IAM 19013 / LMG 5710 / NBRC 13948 / NRRL B-527 / VKM B-1787 / 2291 / W)

Class: Amino-acid biosynthesis

Sub-pathway: L-glutamate 5-semialdehyde from L-glutamate
Step 1 of 2: Glutamate 5-kinase, gene proB (CA_C3253), UniProt Q97E63, EC 2.7.2.11
  L-glutamate + ATP = L-glutamyl 5-phosphate + ADP [RHEA:14877]
  Location: Cytoplasm
  Evidence for the pathway: by sequence model
Step 2 of 2: Gamma-glutamyl phosphate reductase, gene proA (CA_C3254), UniProt Q97E62, EC 1.2.1.41
  L-glutamate 5-semialdehyde + phosphate + NADP(+) = L-glutamyl 5-phosphate + NADPH + H(+) [RHEA:19541]
  Location: Cytoplasm
  Evidence for the pathway: by sequence model
